Compound: Caranine
KEGG compound C08521

Properties
- Formula: C16H17NO3
- Exact mass: 271.1208
- Mol weight: 271.31

Reactions
- Noroxopluviine <=> Caranine (R11752)
- Caranine <=> Lycorine (R11753)

Pathways
- Isoquinoline alkaloid biosynthesis (map00950)

Classification
- Phytochemical compounds > Alkaloids > Alkaloids derived from tyrosine > Isoquinoline alkaloids

Cross-references
- CAS: 477-12-3
- PubChem: 10714
- ChEBI: 3383
- KNApSAcK: C00001565
- J-GLOBAL: J12.441I
